Regulator: OXGR1
Type: protein
Organism: Homo sapiens
Identifier: Q96P68
Protein name: 2-oxoglutarate receptor 1

Targets:
OXGR1 up-regulates the activity of GNA14 by binding. PMID 31160049
OXGR1 up-regulates the activity of GNAI1 by binding. PMID 31160049
OXGR1 up-regulates the activity of GNAI3 by binding. PMID 31160049
OXGR1 up-regulates the activity of GNAL by binding. PMID 31160049
OXGR1 up-regulates the activity of GNAO1 by binding. PMID 31160049, PMID 37742189
OXGR1 up-regulates the activity of GNAQ by binding. PMID 31160049, PMID 37742189
OXGR1 up-regulates the activity of GNAS by binding. PMID 31160049
OXGR1 up-regulates the activity of GNAZ by binding. PMID 31160049